Transport; Inner Membrane in Escherichia coli ED1a
Subsystem of iECED1_1282, a genome-scale metabolic model of Escherichia coli ED1a. It holds 5 reactions and 1 gene.

1. Cyanate transport via proton symport (periplasm) (CYNTt2pp)
   Cyanate [periplasm] + H+ [periplasm] → Cyanate [cytosol] + H+ [cytosol]

2. Indole transport via proton symport, irreversible (periplasm) (INDOLEt2pp)
   H+ [cytosol] + Indole [cytosol] → H+ [periplasm] + Indole [periplasm]
   Genes: acrA

3. 2-O-alpha-mannosyl-D-glycerate transport via PEP:Pyr PTS (periplasm) (MANGLYCptspp)
   2(alpha-D-Mannosyl)-D-glycerate [periplasm] + Phosphoenolpyruvate [cytosol] → 2(alpha-D-Mannosyl-6-phosphate)-D-glycerate [cytosol] + Pyruvate [cytosol]

4. Psicoselysine transport via proton symport (periplasm) (PSCLYSt2pp)
   H+ [periplasm] + Psicoselysine [periplasm] → H+ [cytosol] + Psicoselysine [cytosol]

5. S-methylmethionine permease (periplasm) (MMETt2pp)
   H+ [periplasm] + S-Methyl-L-methionine [periplasm] → H+ [cytosol] + S-Methyl-L-methionine [cytosol]